MNXR194353: reaction in the MetaNetX namespace

Reaction: H(+) (MNXM1) + NADPH (MNXM738702) + 7-oxotaurolithocholate (MNXM745344) = NADP(+) (MNXM5) + taurochenodeoxycholate (MNXM731821)
Mass and charge balanced.
Compounds:
- H(+) (MNXM1; mnx:PROTON), H, charge 1, SMILES [H+]
- NADPH (MNXM738702; chebi:57783), C21H26N7O17P3, charge -4, SMILES NC(=O)C1=CN([C@@H]2O[C@H](COP(=O)([O-])OP(=O)([O-])OC[C@H]3O[C@@H](N4C=NC5=C4N=CN=C5N)[C@H](OP(=O)([O-])[O-])[C@@H]3O)[C@@H](O)[C@H]2O)C=CC1
- 7-oxotaurolithocholate (MNXM745344; chebi:137724), C26H42NO6S, charge -1, SMILES C[C@H](CCC(=O)NCCS(=O)(=O)[O-])[C@H]1CC[C@H]2[C@@H]3C(=O)C[C@@H]4C[C@H](O)CC[C@]4(C)[C@H]3CC[C@]12C
- NADP(+) (MNXM5; chebi:58349), C21H25N7O17P3, charge -3, SMILES NC(=O)C1=CC=C[N+]([C@@H]2O[C@H](COP(=O)([O-])OP(=O)([O-])OC[C@H]3O[C@@H](N4C=NC5=C4N=CN=C5N)[C@H](OP(=O)([O-])[O-])[C@@H]3O)[C@@H](O)[C@H]2O)=C1
- taurochenodeoxycholate (MNXM731821; chebi:9407), C26H44NO6S, charge -1, SMILES C[C@H](CCC(=O)NCCS(=O)(=O)[O-])[C@H]1CC[C@H]2[C@@H]3[C@H](O)C[C@@H]4C[C@H](O)CC[C@]4(C)[C@H]3CC[C@]12C

The same reaction in each source database:
- Rhea 65060: taurochenodeoxycholate + NADP(+) = 7-oxotaurolithocholate + NADPH + H(+)
